# lysozyme
EC 3.2.1.17
Class: Hydrolases > Glycosylases > Glycosidases, i.e. enzymes that hydrolyse O- and S-glycosyl compounds
Systematic name: peptidoglycan N-acetylmuramoylhydrolase
Also called: muramidase; globulin G; mucopeptide glucohydrolase; globulin G1; N,O-diacetylmuramidase; lysozyme g; L-7001; 1,4-N-acetylmuramidase; mucopeptide N-acetylmuramoylhydrolase; PR1-lysozyme

[Reaction]
  Hydrolysis of (1->4)-beta-linkages between N-acetylmuramic acid and N-acetyl-D-glucosamine residues in a peptidoglycan and between N-acetyl-D-glucosamine residues in chitodextrins

[Comment]
  cf. also EC 3.2.1.14 chitinase.

[Orthologs]
  lysozyme C (LYZ, K13915): human LYZ
  Straboviridae pre-baseplate central spike protein Gp5 (gp5, K26029)
  lysozyme (K01185): E. coli rrrD, rrrQ
  Pseudomonas phage peptidoglycan hydrolase (gp36, K21509)
  bifunctional chitinase/lysozyme (chiA, K13381): E. coli chiA
  Straboviridae endolysin (E, K26031)
  cation efflux system protein involved in nickel and cobalt tolerance (nrsC, K11331)
  lysozyme (LYZL, K25707): human LYZL2, SPACA5, LYZL6, SPACA5B, LYZL1
  lysozyme g (LYG, K28878)

[History]
  EC 3.2.1.17 created 1961

[References]
  Blake CC et al. Crystallographic studies of the activity of hen egg-white lysozyme. Proc R Soc Lond B Biol Sci 167:378-88 (1967) PMID:4382801
  Blake CC et al. On the conformation of the hen egg-white lysozyme molecule. Proc R Soc Lond B Biol Sci 167:365-77 (1967) PMID:4382800
  Jolles P. Lysozyme. In: Boyer PD, Lardy H, Myrback K (eds). The Enzymes. 2nd ed. Vol. 4. New York: Academic Press; 1960. p. 431-445.
